Organism: Bacillus subtilis (strain 168)
Category: Metabolite Pathway / Signaling

Description:
YvfT/YvfU controls the expression of the yvfRS operon that codes for an ABC transporter. The YvfT effector pathway is part of a two-component signal transduction system that enables bacterial cells to sense and respond to environmental stimuli. This system is governed by the YvfU regulog, in which YvfU acts as the response regulator, and YvfT functions as the sensor histidine kinase. In this pathway: YvfT – A sensor histidine kinase located in the cell membrane, YvfT detects specific extracellular signals (likely related to stress, nutrient availability, or other environmental conditions). Upon signal detection, YvfT undergoes autophosphorylation at a conserved histidine residue. YvfU – A response regulator that receives the phosphate group from phosphorylated YvfT. Once activated, YvfU binds DNA to regulate the transcription of target genes in the pathway. yvfR – Encodes a putative membrane-associated protein that may play a role in signal transduction or cellular response. yvfS – Encodes a protein of unknown function, possibly involved in the same regulatory network or contributing to the downstream response. BLi04302 – A gene with currently uncharacterized function, but often found in operonic association with the yvf cluster, suggesting it may contribute to the physiological response triggered by the YvfT/YvfU system.

Proteins:
cAMP-activated global transcriptional regulator CRP; ABC transporter; Histidine kinase; Transcriptional regulator

Genes in the diagram:
crp, yvfR, yvfS, yvfU, yvfT

Compounds and other labels in the diagram:
ABC Transporter; Activator binding site; D-Glucose; Gluconeogenesis; Glucose 1-phosphate; Glucose 6-phosphate; L-Malic acid; operator; Promoter; Protein; transcriptional regulator

References:
PMID 39344851, PMID 6280141, PMID 6280140, PMID 9278503

Pathway: YvfT operon (SMP0462118)